EC 3.4.21.97: assemblin (BRENDA) (part 3 of 4)
Reaction: Cleaves -Ala-/-Ser- and -Ala-/-Ala- bonds in the scaffold protein

KM:
- 0.0042 mM for 4-[[4'-(dimethylamino)phenyl]azo]-benzoyl-Arg-Gly-Val-Val-Asn-Ala-Ser-Ser-Arg-Leu-Ala-5-[(2-'aminoethyl)-amino]naphthalenesulfonic acid (pH 7.2, 30°C, mutant enzyme A143Q/R232H); Human betaherpesvirus 5 [Batra 2001]
- 0.0051 mM for 4-[[4'-(dimethylamino)phenyl]azo]-benzoyl-Arg-Gly-Val-Val-Asn-Ala-Ser-Ser-Arg-Leu-Ala-5-[(2-'aminoethyl)-amino]naphthalenesulfonic acid (pH 7.2, 30°C, mutant enzyme A143Q/D217N); Human betaherpesvirus 5 [Batra 2001]
- 0.0078 mM for 4-[[4'-(dimethylamino)phenyl]azo]-benzoyl-Arg-Gly-Val-Val-Asn-Ala-Ser-Ser-Arg-Leu-Ala-5-[(2-'aminoethyl)-amino]naphthalenesulfonic acid (pH 7.2, 30°C, mutant enzyme A143Q/D227N); Human betaherpesvirus 5 [Batra 2001]
- 0.009 mM for 4-(4'-dimethylaminophenazo)benzoic acid-RGVVNAS-2-aminobutanoyl-RLN-5-[(2'-aminoethyl)-amino]-naphthalene-1-sulfonic acid; Human betaherpesvirus 5 [Tigue 1996]
- 0.0101 mM for 4-(4'-dimethylaminophenylazo)benzoyl-Arg-Gly-Val-Val-Asn-Ala-Ser-Ser-Arg-Leu-Ala-5-((2'-aminoethyl)amino)-naphthalene-1-sulfonic acid (pH 7.2, 30°C, wild-typelike mutant enzyme A143Q); Human betaherpesvirus 5 [Khayat 2001]
- 0.0107 mM for 4-[[4'-(dimethylamino)phenyl]azo]-benzoyl-Arg-Gly-Val-Val-Asn-Ala-Ser-Ser-Arg-Leu-Ala-5-[(2-'aminoethyl)-amino]naphthalenesulfonic acid (pH 7.2, 30°C, mutant enzyme A143Q); Human betaherpesvirus 5 [Batra 2001]
- 0.0118-0.0196 mM for acetyl-Cys-tert-butylglycine-tert-butylglycine-Asn(Me)2-Ala-7-amido-4-methylcoumarin (24°C); Human betaherpesvirus 5 [Khayat 2004]
- 0.012 mM for 4-[[4'-(dimethylamino)phenyl]azo]-benzoyl-Arg-Gly-Val-Val-Asn-Ala-Ser-Ser-Arg-Leu-Ala-5-[(2-'aminoethyl)-amino]naphthalenesulfonic acid (pH 7.2, 30°C, mutant enzyme A143Q/L229R); Human betaherpesvirus 5 [Batra 2001]
- 0.0136 mM for 4-[[4'-(dimethylamino)phenyl]azo]-benzoyl-Arg-Gly-Val-Val-Asn-Ala-Ser-Ser-Arg-Leu-Ala-5-[(2-'aminoethyl)-amino]naphthalenesulfonic acid (pH 7.2, 30°C, mutant enzyme A143Q/S225Y/L229R); Human betaherpesvirus 5 [Batra 2001]
- 0.0145 mM for 4-(4'-dimethylaminophenylazo)benzoyl-Arg-Gly-Val-Val-Asn-Ala-Ser-Ser-Arg-Leu-Ala-5-((2'-aminoethyl)amino)-naphthalene-1-sulfonic acid (pH 7.2, 30°C, mutant enzyme A143Q/H157E); Human betaherpesvirus 5 [Khayat 2001]
- 0.0203 mM for 4-(4'-dimethylaminophenylazo)benzoyl-Arg-Gly-Val-Val-Asn-Ala-Ser-Ser-Arg-Leu-Ala-5-((2'-aminoethyl)amino)-naphthalene-1-sulfonic acid (pH 7.2, 30°C, mutant enzyme A143Q/H157Q); Human betaherpesvirus 5 [Khayat 2001]
- 0.0218 mM for 4-(4'-dimethylaminophenylazo)benzoyl-Arg-Gly-Val-Val-Asn-Ala-Ser-Ser-Arg-Leu-Ala-5-((2'-aminoethyl)amino)-naphthalene-1-sulfonic acid (pH 7.2, 30°C, mutant enzyme A143Q/H157A); Human betaherpesvirus 5 [Khayat 2001]
- 0.0277 mM for 4-(4'-dimethylaminophenylazo)benzoyl-Arg-Gly-Val-Val-Asn-Ala-Ser-Ser-Arg-Leu-Ala-5-((2'-aminoethyl)amino)-naphthalene-1-sulfonic acid (pH 7.2, 30°C, mutant enzyme S134A/A143Q); Human betaherpesvirus 5 [Khayat 2001]
- 0.033 mM for 4-(4'-dimethylaminophenazo)benzoic acid-RGVVNAS-2-aminobutanoyl-RLN-5-[(2'-aminoethyl)-amino]-naphthalene-1-sulfonic acid; Human betaherpesvirus 6 [Tigue 1996]
- 0.0339 mM for 4-[[4'-(dimethylamino)phenyl]azo]-benzoyl-Arg-Gly-Val-Val-Asn-Ala-Ser-Ser-Arg-Leu-Ala-5-[(2-'aminoethyl)-amino]naphthalenesulfonic acid (pH 7.2, 30°C, mutant enzyme A143Q/S225Y); Human betaherpesvirus 5 [Batra 2001]
- 0.0356 mM for 4-(4'-dimethylaminophenylazo)benzoyl-Arg-Gly-Val-Val-Asn-Ala-Ser-Ser-Arg-Leu-Ala-5-((2'-aminoethyl)amino)-naphthalene-1-sulfonic acid (pH 7.2, 30°C, mutant enzyme S134A/A143Q/H157A); Human betaherpesvirus 5 [Khayat 2001]
- 0.083 mM for 4-(4'-dimethylaminophenylazo)benzoyl-Arg-Gly-Val-Val-Asn-Ala-Ser-Ser-Arg-Leu-Ala-5-((2'-aminoethyl)amino)-naphthalene-1-sulfonic acid (pH 7.4, immobilized enzyme); Human betaherpesvirus 5 [geitmann 2004]
- 0.092-0.097 mM for 4-(4'-dimethylaminophenazo)benzoic acid-RGVVNASSRLA-5-[(2'-aminoethyl)-amino]-naphthalene-1-sulfonic acid (dependent on enzyme concentration); Human betaherpesvirus 5 [Darke 1996]
- 0.125 mM for Abz-GVVNASSRLAY(NO2)G (presence of 25% glycerol, enzyme HCMV A134Q); Human betaherpesvirus 5 [Margosiak 1996]
- 0.134 mM for Abz-GVVNASSRLAY(NO2)G (presence of 50% glycerol, enzyme HCMV A134Q); Human betaherpesvirus 5 [Margosiak 1996]
- 0.159 mM for 4-(4'-dimethylaminophenylazo)benzoyl-Arg-Gly-Val-Val-Asn-Ala-Ser-Ser-Arg-Leu-Ala-5-((2'-aminoethyl)amino)-naphthalene-1-sulfonic acid (pH 7.4, enzyme in solution); Human betaherpesvirus 5 [geitmann 2004]
- 0.3 mM for succinyl-RRYIKASEPPV-NH2; Human betaherpesvirus 6 [Tigue 1996]
- 0.411 mM for SYVKASVSPE (inclusion bodies); Human betaherpesvirus 5 [Tomasselli 1996]
- 0.414 mM for GVVNASCRLA (mutant V141G); Human betaherpesvirus 5 [LaFemina 1996]
- 0.462 mM for RGVVNASSRLAK (inclusion bodies); Human betaherpesvirus 5 [Tomasselli 1996]
- 0.488 mM for GVVNASCRLA (mutant A143S); Human betaherpesvirus 5 [LaFemina 1996]
- 0.5 mM for succinyl-RRYIKASEPPV-NH2; Human betaherpesvirus 5 [Tigue 1996]
- 0.515 mM for GVVNASCRLA (wild-type enzyme); Human betaherpesvirus 5 [LaFemina 1996]
- 0.578 mM for GVVNASCRLA (mutant V141G/V207G, soluble); Human betaherpesvirus 5 [LaFemina 1996]
- 0.59 mM for GVVNASCRLA (mutant V141G/V207G, refolded); Human betaherpesvirus 5 [LaFemina 1996]
- 0.602 mM for SYVKASVSPE (soluble enzyme); Human betaherpesvirus 5 [Tomasselli 1996]
- 0.633 mM for GVVNASCRLA (mutant A143G); Human betaherpesvirus 5 [LaFemina 1996]
- 0.758 mM for RGVVNASSRLAK (soluble enzyme); Human betaherpesvirus 5 [Tomasselli 1996]
- 0.88 mM for HTYLQASEKFMW-NH2; Human alphaherpesvirus 1 [Darke 1994]
- 1 mM for succinyl-RRILNASLAPE-NH2; Human betaherpesvirus 5 [Tigue 1996]
- 1 mM for succinyl-YVKASEPLA-NH2; Human betaherpesvirus 5 [Tigue 1996]
- 1.36 mM for HTYLQASEKFKM-NH2; Human alphaherpesvirus 1 [Darke 1994]
- 10 mM for succinyl-VVNAS-2-aminobutyryl-R-NH2; Human betaherpesvirus 6 [Tigue 1996]
- 11 mM for succinyl-LVNAS-2-aminobutyryl-EPT-NH2; Human betaherpesvirus 5 [Tigue 1996]
- 16 mM for succinyl-LVNAS-2-aminobutyryl-EPT-NH2; Human betaherpesvirus 6 [Tigue 1996]
- 2 mM for succinyl-RRILNASLAPE-NH2; Human betaherpesvirus 6 [Tigue 1996]
- 3 mM for succinyl-SYVKASVS-NH2; Human betaherpesvirus 6 [Tigue 1996]
- 4 mM for succinyl-VVNAS-2-aminobutyryl-R-NH2; Human betaherpesvirus 5 [Tigue 1996]
- 4 mM for succinyl-YVKASEPLA-NH2; Human betaherpesvirus 6 [Tigue 1996]
- 9 mM for succinyl-SYVKASVS-NH2; Human betaherpesvirus 5 [Tigue 1996]
- for 2-[5-Amino-2-(4-fluoro-phenyl)-6-oxo-6H-pyrimidin-1-yl]-N-(1-benzyl-2-oxo-2-thiazol-2-yl-ethyl)-acetamide; Human betaherpesvirus 5 [Khayat 2003]

kcat:
- the turnover number for 4-(4'-dimethylaminophenylazo)benzoyl-Arg-Gly-Val-Val-Asn-Ala-Ser-Ser-Arg-Leu-Ala-(2'-aminoethyl)amino-naphthalene-1-sulfonic acid is less than 0.001/s, immobilized crosslinked enzyme; Human betaherpesvirus 5 [geitmann 2004]
- 0.000026 s-1 for 4-[[4'-(dimethylamino)phenyl]azo]-benzoyl-Arg-Gly-Val-Val-Asn-Ala-Ser-Ser-Arg-Leu-Ala-5-[(2'-aminoethyl)-amino]naphthalenesulfonic acid (pH 7.2, 30°C, mutant enzyme A143Q/D227N); Human betaherpesvirus 5 [Batra 2001]
- 0.000027 s-1 for 4-[[4'-(dimethylamino)phenyl]azo]-benzoyl-Arg-Gly-Val-Val-Asn-Ala-Ser-Ser-Arg-Leu-Ala-5-[(2'-aminoethyl)-amino]naphthalenesulfonic acid (pH 7.2, 30°C, mutant enzyme A143Q/L229R); Human betaherpesvirus 5 [Batra 2001]
- 0.000034 s-1 for 4-[[4'-(dimethylamino)phenyl]azo]-benzoyl-Arg-Gly-Val-Val-Asn-Ala-Ser-Ser-Arg-Leu-Ala-5-[(2'-aminoethyl)-amino]naphthalenesulfonic acid (pH 7.2, 30°C, mutant enzyme A143Q/S225Y/L229R); Human betaherpesvirus 5 [Batra 2001]
- 0.00061 s-1 for 4-(4'-dimethylaminophenylazo)benzoyl-Arg-Gly-Val-Val-Asn-Ala-Ser-Ser-Arg-Leu-Ala-5-((2'-aminoethyl)amino)-naphthalene-1-sulfonic acid (pH 7.2, 30°C, mutant enzyme S134A/A143Q); Human betaherpesvirus 5 [Khayat 2001]
- 0.00069 s-1 for 4-(4'-dimethylaminophenylazo)benzoyl-Arg-Gly-Val-Val-Asn-Ala-Ser-Ser-Arg-Leu-Ala-5-((2'-aminoethyl)amino)-naphthalene-1-sulfonic acid (pH 7.2, 30°C, mutant enzyme S134A/A143Q/H157A); Human betaherpesvirus 5 [Khayat 2001]
- 0.00092 s-1 for 4-[[4'-(dimethylamino)phenyl]azo]-benzoyl-Arg-Gly-Val-Val-Asn-Ala-Ser-Ser-Arg-Leu-Ala-5-[(2'-aminoethyl)-amino]naphthalenesulfonic acid (pH 7.2, 30°C, mutant enzyme A143Q/S225Y); Human betaherpesvirus 5 [Batra 2001]
- 0.0024 s-1 for 4-[[4'-(dimethylamino)phenyl]azo]-benzoyl-Arg-Gly-Val-Val-Asn-Ala-Ser-Ser-Arg-Leu-Ala-5-[(2'-aminoethyl)-amino]naphthalenesulfonic acid (pH 7.2, 30°C, mutant enzyme A143Q/D217N); Human betaherpesvirus 5 [Batra 2001]
- 0.0033 s-1 for 4-(4'-dimethylaminophenylazo)benzoyl-Arg-Gly-Val-Val-Asn-Ala-Ser-Ser-Arg-Leu-Ala-5-((2'-aminoethyl)amino)-naphthalene-1-sulfonic acid (pH 7.2, 30°C, mutant enzyme A143Q/H157A); Human betaherpesvirus 5 [Khayat 2001]
- 0.00348 s-1 for 4-[[4'-(dimethylamino)phenyl]azo]-benzoyl-Arg-Gly-Val-Val-Asn-Ala-Ser-Ser-Arg-Leu-Ala-5-[(2'-aminoethyl)-amino]naphthalenesulfonic acid (pH 7.2, 30°C, mutant enzyme A143Q/R232H); Human betaherpesvirus 5 [Batra 2001]
- 0.0036 s-1 for 4-(4'-dimethylaminophenylazo)benzoyl-Arg-Gly-Val-Val-Asn-Ala-Ser-Ser-Arg-Leu-Ala-5-((2'-aminoethyl)amino)-naphthalene-1-sulfonic acid (pH 7.2, 30°C, mutant enzyme A143Q/H157Q); Human betaherpesvirus 5 [Khayat 2001]
- 0.0041 s-1 for 4-(4'-dimethylaminophenylazo)benzoyl-Arg-Gly-Val-Val-Asn-Ala-Ser-Ser-Arg-Leu-Ala-5-((2'-aminoethyl)amino)-naphthalene-1-sulfonic acid (pH 7.2, 30°C, mutant enzyme A143Q/H157E); Human betaherpesvirus 5 [Khayat 2001]
- 0.00833 s-1 for 4-(4'-dimethylaminophenazo)benzoic acid-RGVVNAS-2-aminobutanoyl-RLN-5-[(2'-aminoethyl)-amino]-naphthalene-1-sulfonic acid; Human betaherpesvirus 6 [Tigue 1996]
- 0.0133 s-1 for 4-(4'-dimethylaminophenazo)benzoic acid-RGVVNAS-2-aminobutanoyl-RLN-5-[(2'-aminoethyl)-amino]-naphthalene-1-sulfonic acid; Human betaherpesvirus 5 [Tigue 1996]
- 0.0167 s-1 for succinyl-SYVKASVS-NH2; Human betaherpesvirus 5 [Tigue 1996]
- 0.033 s-1 for 4-(4'-dimethylaminophenylazo)benzoyl-Arg-Gly-Val-Val-Asn-Ala-Ser-Ser-Arg-Leu-Ala-5-((2'-aminoethyl)amino)-naphthalene-1-sulfonic acid (pH 7.2, 30°C, wild-typelike mutant enzyme A143Q); Human betaherpesvirus 5 [Khayat 2001]
- 0.0333 s-1 for succinyl-RRYIKASEPPV-NH2; Human betaherpesvirus 5 [Tigue 1996]
- 0.0333 s-1 for succinyl-YVKASEPLA-NH2; Human betaherpesvirus 5 [Tigue 1996]
- 0.035 s-1 for 4-(4'-dimethylaminophenylazo)benzoyl-Arg-Gly-Val-Val-Asn-Ala-Ser-Ser-Arg-Leu-Ala-5-((2'-aminoethyl)amino)-naphthalene-1-sulfonic acid (pH 7.4, enzyme in solution); Human betaherpesvirus 5 [geitmann 2004]
- 0.046 s-1 for 4-(4'-dimethylaminophenylazo)benzoyl-Arg-Gly-Val-Val-Asn-Ala-Ser-Ser-Arg-Leu-Ala-5-((2'-aminoethyl)amino)-naphthalene-1-sulfonic acid (pH 7.4, immobilized enzyme); Human betaherpesvirus 5 [geitmann 2004]
- 0.046 s-1 for 4-[[4'-(dimethylamino)phenyl]azo]-benzoyl-Arg-Gly-Val-Val-Asn-Ala-Ser-Ser-Arg-Leu-Ala-5-[(2'-aminoethyl)-amino]naphthalenesulfonic acid (pH 7.2, 30°C, mutant enzyme A143Q); Human betaherpesvirus 5 [Batra 2001]
- 0.05 s-1 for succinyl-VVNAS-2-aminobutyryl-R-NH2; Human betaherpesvirus 6 [Tigue 1996]
- 0.06 s-1 for SYVKASVSPE (soluble enzyme); Human betaherpesvirus 5 [Tomasselli 1996]
- 0.075 s-1 for SYVKASVSPE (inclusion bodies); Human betaherpesvirus 5 [Tomasselli 1996]
- 0.0833 s-1 for succinyl-LVNAS-2-aminobutyryl-EPT-NH2; Human betaherpesvirus 5 [Tigue 1996]
- 0.0833 s-1 for succinyl-RRYIKASEPPV-NH2; Human betaherpesvirus 6 [Tigue 1996]
- 0.1 s-1 for succinyl-RRILNASLAPE-NH2; Human betaherpesvirus 5 [Tigue 1996]
- 0.1-0.16 s-1 for acetyl-Cys-tert-butylglycine-tert-butylglycine-Asn(Me)2-Ala-7-amido-4-methylcoumarin (24°C); Human betaherpesvirus 5 [Khayat 2004]
- 0.133 s-1 for succinyl-LVNAS-2-aminobutyryl-Arg-NH2; Human betaherpesvirus 5 [Tigue 1996]
- 0.167 s-1 for succinyl-YVKASEPLA-NH2; Human betaherpesvirus 6 [Tigue 1996]
- 0.182 s-1 for GVVNASCRLA (mutant A143S); Human betaherpesvirus 5 [LaFemina 1996]
- 0.206 s-1 for GVVNASCRLA (wild-type enzyme); Human betaherpesvirus 5 [LaFemina 1996]
- 0.217 s-1 for succinyl-RRILNASLAPE-NH2; Human betaherpesvirus 6 [Tigue 1996]
- 0.217 s-1 for succinyl-SYVKASVS-NH2; Human betaherpesvirus 6 [Tigue 1996]
- 0.22 s-1 for GVVNASCRLA (mutant V141G/V207G, soluble); Human betaherpesvirus 5 [LaFemina 1996]
- 0.236 s-1 for GVVNASCRLA (mutant V141G); Human betaherpesvirus 5 [LaFemina 1996]
- 0.242 s-1 for GVVNASCRLA (mutant V141G/V207G, refolded); Human betaherpesvirus 5 [LaFemina 1996]
- 0.28 s-1 for RGVVNASSRLAK (soluble enzyme); Human betaherpesvirus 5 [Tomasselli 1996]
- 0.308 s-1 for RGVVNASSRLAK (inclusion bodies); Human betaherpesvirus 5 [Tomasselli 1996]
- 0.367 s-1 for Abz-GVVNASSRLAY(NO2)G (presence of 50% glycerol, enzyme HCMV A134Q); Human betaherpesvirus 5 [Margosiak 1996]
- 0.583 s-1 for Abz-GVVNASSRLAY(NO2)G (presence of 25% glycerol, enzyme HCMV A134Q); Human betaherpesvirus 5 [Margosiak 1996]
- 0.7 s-1 for succinyl-LVNAS-2-aminobutyryl-EPT-NH2; Human betaherpesvirus 6 [Tigue 1996]
- for 2-[5-Amino-2-(4-fluoro-phenyl)-6-oxo-6H-pyrimidin-1-yl]-N-(1-benzyl-2-oxo-2-thiazol-2-yl-ethyl)-acetamide; Human betaherpesvirus 5 [Khayat 2003]

Function:
- physiological function (in a protease deletion mutant, capsids are assembled and portal protein is incorporated into capsids. Mutant does not replicate to appreciable extents on CV1 cells. The presence of the viral protease is required for immunoreactivity at the capsid surface with portal specific antibody); Herpes simplex virus [Yang 2012]

Source tissue:
- zoospore (using immunofluorescence assays staining of the two basal bodies and an anteriorly directed striated fiber in the flagellar apparatus of biflagellate Phytophthora zoospores is obtained); Phytophthora nicotianae [Harper 2009]

Post-translational modification:
- proteolytic modification (expressed in virus-infected cells as a 709-residue precursor that undergoes two autocatalytic cleavages to generate the mature enzyme form); Human betaherpesvirus 5 [Snyder 1996]
- proteolytic modification (the enzyme contains an internal (I) cleavage site. Blocking this site for cleavage in I- mutant virus shows increased amounts of a fragment produced by cleavage at the nearby cryptic site, suggesting that its replication may bypass the I-site block by using the C site as an alternative cleavage pathway. I-site cleavage destabilizes assemblin and its fragments, whereas C-site cleavage does not); Human betaherpesvirus 5 [Loveland 2005]
- proteolytic modification (the enzyme is cleaved as an enzymatically active 74000 Da precursor that cleaves itself at four sites); Human betaherpesvirus 5 [Chan 2002]
- proteolytic modification (the proteinase is synthesized as an enzymatiacally active precursor that undergoes several autoproteolytic cleavages. Two of these are common in all herpes group viruses, one occurs toward the carboxyl end of the precursor, i.e. M-site, and the other near the middle at the R-site. The R-site cleavage divides the precusor into assemblin and a nonproteolytic carboxyl half. CMV proteinase undergoes a third autoproteolytic cleavage that divides assemblin into approximately equal-size An and Ac subunits. None of these cleavages is absolutely necessary for enzyme activity); Human betaherpesvirus 5 [Hall 1996]

Variants:
- IC-assemblin and IC-assemblinHis mutants of assemblin, blocked for internal and cryptic site cleavage. Enzymatic activities of pPR mutants are indistinguishable from that of IC-assemblin; Human betaherpesvirus 5 [Brignole 2007]
- stabilized against self-cleavage by a single point mutation in its cleavage site (IC-assemblin); Cytomegalovirus [Fernandes 2011]
- A133V (I-site mutant); Human betaherpesvirus 5 [Snyder 1996]
- A134Q (oligomerization at high protein concentration); Human betaherpesvirus 5 [Margosiak 1996]
- A143Q (all enzyme samples used in this experiments contain an additional mutation, A143Q. The mutation disables one of the internal cleavage sites but has little effects on the kinetic properties of the enzyme); Human betaherpesvirus 5 [Batra 2001]
- A143Q/D217N (the ratio of turnover number to Km-value is 11% of that for mutant enzyme A143Q); Human betaherpesvirus 5 [Batra 2001]
- A143Q/D227N (the ratio of turnover number to Km-value is 1273fold lower than that for mutant A143Q); Human betaherpesvirus 5 [Batra 2001]
- A143Q/E31R (the ratio of turnover number to Km-value is 44.6fold lower than that for the wild-typelike mutant A143Q); Human betaherpesvirus 5 [Khayat 2003]
- A143Q/E31S (the ratio of turnover number to Km-value is 4.8fold lower than that for the wild-typelike mutant A143Q); Human betaherpesvirus 5 [Khayat 2003]
- A143Q/H157A (the ratio of turnover number to Km-value is 22fold lower than that of the wild-typelike mutant enzyme A143Q); Human betaherpesvirus 5 [Khayat 2001]
- A143Q/H157E (the ratio of turnover number to Km-value is 11.7fold lower than that of the wild-typelike mutant enzyme A143Q); Human betaherpesvirus 5 [Khayat 2001]
- A143Q/H157Q (the ratio of turnover number to Km-value is 19fold lower than that of the wild-typelike mutant enzyme A143Q); Human betaherpesvirus 5 [Khayat 2001]
- A143Q/L229R (mutant enzyme A143Q/L229R shows approximately a 20% decrease in helical content relative to the mutant enzyme A143Q, mutant enzyme A143Q/L229R has significant lower thermal stability than the mutant enzyme A143Q); Human betaherpesvirus 5 [Batra 2001]
- A143Q/L229R (mutation has little effect on the stability of the dimer, significant lower thermal stability than the mutant enzyme A143Q. The ratio of turnover number to Km-value is 1826fold lower than that for mutant enzyme A143Q); Human betaherpesvirus 5 [Batra 2001]
- A143Q/R137E (the ratio of turnover number to Km-value is 6.3fold lower than that for the wild-typelike mutant A143Q); Human betaherpesvirus 5 [Khayat 2003]
- A143Q/R232H (mutant enzyme A143Q/R232H essentially maintains wild-type catalytic activity, shows little change in the CD spectra compared to mutant A143Q enzyme, thermal stability is similar to that of mutant A143Q enzyme. The ratio of turnover number to Km-value is 5.1fold lower than that for mutant enzyme A143Q); Human betaherpesvirus 5 [Batra 2001]
- A143Q/S225Y (mutant enzyme with large conformational changes with 40% lower helical content relative to the mutant enzyme A143Q, mutant dimer has similar stability to the mutant A143Q dimer. Many of the conformational differences between the mutant A143Q and the mutant enzyme A143Q/S225Y are likely the direct result of the mutation itself. alphaF helix tilts away from the wild type dimer two-fold axis in the S225Y mutant, creating a space near the two-fold axis to accomodate the new Tyr side chain. The S225Y mutation is the likely trigger for the change in the monomer conformation and the dimer organization, significant lower thermal stability than the mutant enzyme A143Q. The ratio of turnover number to Km-value is 1273fold lower than that for mutant enzyme A143Q); Human betaherpesvirus 5 [Batra 2001]
- A143Q/S225Y/L229R (mutation has little effect on the stability of the dimer, mutant enzyme with large conformational changes with 40% lower helical content relative to the mutant enzyme A143Q, significant lower thermal stability than the mutant enzyme A143Q. The ratio of turnover number to Km-value is 1680fold lower than that for mutant enzyme A143Q); Human betaherpesvirus 5 [Batra 2001]
- A143T/A144T (mutant displays better stability than wild-type and has esterase activity toward specific small ester compounds, e.g., Boc-L-Ala-4-nitrophenol); Human betaherpesvirus 5 [Sabit 2013]
- A143V (inability of the mutant virus to effect I-site cleavage in infected cells, mutation has no gross effect on the rate of virus production or on the amounts of extracellular virions, noninfectious enveloped particles and dense bodies); Human betaherpesvirus 5 [Chan 2002]
- H47A (inactive mutant, active if coexpressed with AW5 which encodes the first 179 amino acids of assemblin with the addition of Ile, Gln, Thr); Human betaherpesvirus 5 [Hall 1997]
- H47A mutation prevents I-site cleavage (cleavage at an internal site of assemblin, converting it to a two-chain form that remain active). Imidazole restores I-site cleavage to mutant simian cytomegalovirus [McCartney 2005]
- H61A (mutation impairs protease activity. Morphology of mutant capsids exclusively resembles those of procapsids or large cored B capsids. Specifically, mutant capsids are spherical and lack electron dense cores. Most of these particles are tightly clustered in the nucleoplasm. Mutant does not replicate to appreciable extents on CV1 cells); Herpes simplex virus [Yang 2012]
- S118A (inactive mutant, active if coexpressed with AW5 which encodes the first 179 amino acids of assemblin with the addition of Ile, Gln, Thr); Human betaherpesvirus 5 [Hall 1997]
- S132A (active-site mutant); Human betaherpesvirus 5 [Snyder 1996]
- S132A (is inactive); Human betaherpesvirus 5 [Cottier 2006]
- S132A (mutant enzyme is catalytically inactive); Human betaherpesvirus 5 [Khayat 2004]
- S134A/A143Q (the ratio of turnover number to Km-value is 150fold lower than that of the wild-typelike mutant enzyme A143Q); Human betaherpesvirus 5 [Khayat 2001]
- S134A/A143Q/H157A (the ratio of turnover number to Km-value is 174fold lower than that of the wild-typelike mutant enzyme A143Q); Human betaherpesvirus 5 [Khayat 2001]
- V141G/V207G (soluble and stable, indistinguishable from wild-type in vitro); Human betaherpesvirus 5 [LaFemina 1996]

Subunits:
- concentration-dependent equilibrium of monomeric and dimeric protease in solution, small-angle X-ray scattering; Suid alphaherpesvirus 1 [Zuehlsdorf 2015]
- dimer (2 * 27000, I-site mutant A134V, sedimentation equilibrium centrifugation of diluted enzyme solution); Human betaherpesvirus 5 [Snyder 1996]
- dimer (2 * 28098, electrospray mass spectrometry); Human betaherpesvirus 5 [Tomasselli 1996]
- dimer (active also as a monomer stabilized by chemical cross-linking); Human betaherpesvirus 5 [Holwerda 1999]
- dimer (dimeric form is necessary to activate the enzyme because of an induced stabilization of the oxyanion hole); Human betaherpesvirus 5 [de Oliveira 2003]
- dimer (dimerization is required for catalytic activity, appropriate dimer formation may be required to indirectly stabilize the protease oxyanion hole revealing a novel mechanism for dimerization to regulate enzyme activity); Human betaherpesvirus 5 [Batra 2001]
- dimer (the active two-chain assemblin can be formed from the independently cloned and expressed subunits An and Ac); Human betaherpesvirus 5 [Hall 1997]
- dimer (the catalytically active dimer is significantly dissociated above 25°C); Human betaherpesvirus 5 [Margosiak 1996]
- dimer (the enzyme exists in a monomer/dimer equilibrium in solution, but only the dimer form is catalytically active. The stability of the dimer is affected by the presence of anti-chaotrophic agents); Human betaherpesvirus 5 [Khayat 2004]
- homodimer (crystallography); Human betaherpesvirus 5 [Fernandes de Oliveira 2007]
- monomer (SDS-PAGE); Human betaherpesvirus 6 [Tigue 1996]

Molecular weight:
- 27000 Da (2 * 27000, I-site mutant A134V, sedimentation equilibrium centrifugation of diluted enzyme solution); Human betaherpesvirus 5 [Snyder 1996]
- 28098 Da (2 * 28098, electrospray mass spectrometry); Human betaherpesvirus 5 [Tomasselli 1996]
- 29700 Da (sedimentation equilibrium centrifugation in absence of glycerol); Human betaherpesvirus 5 [Darke 1996]
- 48500 Da (sedimentation equilibrium centrifugation in presence of 20% glycerol); Human betaherpesvirus 5 [Darke 1996]
- 54000-56000 Da (I-site mutant A143V, sedimentation equilibrium centrifugation, the value is concentration-dependent); Human betaherpesvirus 5 [Snyder 1996]
- 55000 Da (gel filtration); Human betaherpesvirus 5 [Tomasselli 1996]
- 56000 Da (gel filtration); Human betaherpesvirus 5 [Darke 1996]
- 57000 Da (IC-assemblin, Western immunoassay); Human betaherpesvirus 5 [Brignole 2007]

pH optimum:
- 7 (substrate SYVKASVSPE); Human betaherpesvirus 5 [Burck 1994]
- 7-8; Human betaherpesvirus 5 [Gibson 1997]
- 7-9 (substrate RGVVNASSRLAK); Human betaherpesvirus 5 [Burck 1994]
- 7.2 (assay at); Cytomegalovirus [Fernandes 2011]
- 8.5; Human betaherpesvirus 6 [Jupp 1998a, Tigue 1996]

pH range:
- 6.5-9.5 (pH 6.5: little activity, pH 9.5: 50% of maximal activity); Human betaherpesvirus 6 [Tigue 1996]

Temperature optimum:
- assay carried out at room temperature; Cytomegalovirus [Fernandes 2011]
- 4-21 °C; Human betaherpesvirus 6 [Tigue 1996]

Temperature range:
- 4-21 °C; Human betaherpesvirus 6 [Tigue 1996]

pI:
- 5.3 (isoelectric focusing, pH-gradient 5.65-4.9); Human betaherpesvirus 5 [Qian 2000]
- 5.7 (calculation); Human betaherpesvirus 5 [Qian 2000]

References:
[Jupp 1998a] Jupp, R.; Mills, J.; Tigue, N.J.; Kay, J. Human herpesvirus type 6 assemblin (1998), Handbook of proteolytic enzymes (Barrett, A. J. , Rawlings, N. D. , Woessner, J. F. , eds. ) Academic Press, , 472-474.
[Holwerda 1999] Holwerda, B. Activity in monomers of human cytomegalovirus protease (1999), Biochem. Biophys. Res. Commun., 259, 370-373.
[Tomasselli 1996] Tomasselli, A.G.; Paddock, D.J.; Curry, K.A.; Garlick, R.L.; Leone, J.W.; Lull, J.M.; Mutchler, V.T.; Baker, C.A.; Cavey, G.S.; Methews, W.R.; Shelly, J.A.; Finzel, B.C.; Baldwin, E.T.; Wells, P.A.; Tomich, C.S.C. Recombinant human cytomegalovirus protease with a C-terminal (His)6 extension: purification, autocatalytic release of the mature enzyme, and biochemical characterization (1996), Protein Expr. Purif., 14, 343-352.
[Gibson 1997] Gibson, W.; Hall, M.R.T. Assemblin, an essential herpesvirus proteinase (1997), Drug Des. Discov., 15, 39-47.
[Hall 1997] Hall, M.R.T.; Gibson, W. Independently cloned halves of cytomegalovirus assemblin An and Ac can restore proteolytic activity to assemblin mutants by intermolecular complementation (1997), J. Virol., 71, 956-964.
[Margosiak 1996] Margosiak, S.A.; Vanderpool, D.L.; Sisson, W.; Pinko, C.; Kan, C.C. Dimerization of the human cytomegaolvirus protease: kinetic and biochemical characterization of the catalytic homodimer (1996), Biochemistry, 35, 5300-5307.
[Snyder 1996] Snyder, S.W.; Edalji, R.P.; Lindh, F.G.; Walter, K.A.; Solomon, L.; Pratt, S.; Steffy, K.; Holzman, T.F. Initial characterization of autoprocessing and active-center mutants of CMV proteinase (1996), J. Protein Chem., 15, 763-774.
[LaFemina 1996] LaFemina, R.L.; Bakshl, K.; Long, W.J.; Pramanik, B.; Veloski, C.A.; Wolanski, B.S.; Marcy, A.L.; Hazuda, D.J. Characterization of a soluble stable human cytomegalovirus protease and inhibition by M-site peptide mimics (1996), J. Virol., 70, 4819-4824.
[Darke 1996] Darke, P.L.; Cole, J.L.; Waxman, L.; Hall, D.L.; Sardana, K.; Kuo, L.C. Active human cytomegalovirus protease is a dimer (1996), J. Biol. Chem., 271, 7445-7449.
[Darke 1994] Darke, P.L.; Chen, E.; Hall, D.L.; Sardanna, M.K.; Veloski, C.A.; LaFemina, R.L.; Shafer, J.A.; Kuo, L.C. Purification of active Herpes simplex virus-1 protease expressed in Escherichia coli (1994), J. Biol. Chem., 269, 18708-18711.
[Hall 1996] Hall, M.R.T.; Gibson, W. Cytomegalovirus assemblin: the amino and carboxy domains of the proteinase form active enzyme when separately cloned and coexpressed in eukaryotic cells (1996), J. Virol., 70, 5395-5404.
[Burck 1994] Burck, P.J.; Berg, D.H.; Luk, T.P.; Sassmannshausen, L.M.; Wakulchik, M.; Smith, D.P.; Hsiung, H.M.; Becker, G.W.; Gibson, W.; Villarreal, E.C. Human cytomegalovirus maturational proteinase: expression in Escherichia coli, purification, and enzymatic characterization by using peptide substrate mimics of natural cleavage sites (1994), J. Virol., 68, 2937-2946.
[Tigue 1996] Tigue, N.; Matharu, P.J.; Roberts, N.A.; Mills, J.S.; Kay, J.; Rupp, R. Cloning, expression, and characterization of the proteinase from human herpesvirus 6 (1996), J. Virol., 70, 4136-4141.
[Qian 2000] Qian, C.; Lagace, L.; Massariol, M.J.; Chabot, C.; Yoakim, C.; Deziel, R.; Tong, L. A rational approach towards successful crystallization and crystal treatment of human cytomegalovirus protease and its inhibitor complex (2000), Acta Crystallogr. Sect. D, 56, 175-180.
[Khayat 2001] Khayat, R.; Batra, R.; Massariol, M.J.; Lagace, L.; Tong, L. Investigating the role of histidine 157 in the catalytic activity of human cytomegalovirus protease (2001), Biochemistry, 40, 6344-6351.
[Khayat 2003] Khayat, R.; Batra, R.; Qian, C.; Halmos, T.; Bailey, M.; Tong, L. Structural and biochemical studies of inhibitor binding to human cytomegalovirus protease (2003), Biochemistry, 42, 885-891.
[Khayat 2004] Khayat, R.; Batra, R.; Bebernitz, G.A.; Olson, M.W.; Tong, L. Characterization of the monomer-dimer equilibrium of human cytomegalovirus protease by kinetic methods (2004), Biochemistry, 43, 316-322.
[Chan 2002] Chan, C.K.; Brignole, E.J.; Gibson, W. Cytomegalovirus assemblin (pUL80a): cleavage at internal site not essential for virus growth; proteinase absent from virions (2002), J. Virol., 76, 8667-8674.
[Batra 2001] Batra, R.; Khayat, R.; Tong, L. Molecular mechanism for dimerization to regulate the catalytic activity of human cytomegalovirus protease (2001), Nat. Struct. Biol., 8, 810-817.
[de Oliveira 2003] de Oliveira, C.A.; Guimaraes, C.R.; Barreiro, G.; de Alencastro, R.B. Investigation of the induced-fit mechanism and catalytic activity of the human cytomegalovirus protease homodimer via molecular dynamics simulations (2003), Proteins Struct. Funct. Genet., 52, 483-491.
[geitmann 2004] geitmann, M.; Danielson, E.H. Studies of substrate-induced conformational changes in human cytomegalovirus protease using optical biosensor technology (2004), Anal. Biochem., 332, 203-214.
[McCartney 2005] McCartney, S.A.; Brignole, E.J.; Kolegraff, K.N.; Loveland, A.N.; Ussin, L.M.; Gibson, W. Chemical rescue of I-site cleavage in living cells and in vitro discriminates between the cytomegalovirus protease, assemblin, and its precursor, pUL80a (2005), J. Biol. Chem., 280, 33206-33212.
[Loveland 2005] Loveland, A.N.; Chan, C.K.; Brignole, E.J.; Gibson, W. Cleavage of human cytomegalovirus protease pUL80a at internal and cryptic sites is not essential but enhances infectivity (2005), J. Virol., 79, 12961-12968.
[Cottier 2006] Cottier, V.; Barberis, A.; Luethi, U. Novel yeast cell-based assay to screen for inhibitors of human cytomegalovirus protease in a high-throughput format (2006), Antimicrob. Agents Chemother., 50, 565-571.
[Fernandes de Oliveira 2007] Fernandes de Oliveira, C.A.; Werneck Guimaraes, C.R.; Barreiro, G.; Bicca de Alencastro, R. Human cytomegalovirus protease: Why is the dimer required for catalytic activity? (2007), J. Chem. Theory Comput., 3, 278-288.
[Brignole 2007] Brignole, E.J.; Gibson, W. Enzymatic activities of human cytomegalovirus maturational protease assemblin and its precursor (pPR, pUL80a) are comparable: [corrected] maximal activity of pPR requires self-interaction through its scaffolding domain (2007), J. Virol., 81, 4091-4103.
[Harper 2009] Harper, J.D.; Thuet, J.; Lechtreck, K.F.; Hardham, A.R. Proteins related to green algal striated fiber assemblin are present in stramenopiles and alveolates (2009), Protoplasma, 236, 97-101.
[Fernandes 2011] Fernandes, S.; Brignole, E.; Taori, K.; Gibson, W. Cytomegalovirus capsid protease: Biological substrates are cleaved more efficiently by full-length enzyme (pUL80a) than by the catalytic domain (Assemblin) (2011), J. Virol., 85, 3526-3534.
[Sabit 2013] Sabit, H.; Dahan, A.; Sun, J.; Provoda, C.J.; Lee, K.D.; Hilfinger, J.H.; Amidon, G.L. Cytomegalovirus protease targeted prodrug development (2013), Mol. Pharm., 10, 1417-1424.
[Yang 2012] Yang, K.; Wills, E.G.; Baines, J.D. Release of the herpes simplex virus 1 protease by self cleavage is required for proper conformation of the portal vertex (2012), Virology, 429, 63-73.
[Zuehlsdorf 2015] Zuehlsdorf, M.; Werten, S.; Klupp, B.G.; Palm, G.J.; Mettenleiter, T.C.; Hinrichs, W. Dimerization-induced allosteric changes of the oxyanion-hole loop activate the pseudorabies virus assemblin pUL26N, a herpesvirus serine protease (2015), PLoS Pathog., 11, e1005045 .